Type: synthetic organic

Targets:
- S1P1 receptor [S1PR1] (agonist, selective; pEC50 8.8; human; PMID 26751273)
- S1P2 receptor [S1PR2] (agonist; pEC50 4.5; human; PMID 26751273)
- S1P3 receptor [S1PR3] (agonist; pEC50 5.1; human; PMID 26751273)
- S1P4 receptor [S1PR4] (agonist; pEC50 4.4; human; PMID 26751273)
- S1P5 receptor [S1PR5] (agonist; pEC50 7.8; human; PMID 26751273)

Ligand: compound 43 [PMID: 26751273]